MNXR123241: RXN0-5265.c

Reaction: O2 (MNXM735438) + 4 e(-) (MNXM861) = 2 H2O (WATER)
Not balanced or not checked.
Compounds:
- O2 (MNXM735438; chebi:15379), O2, charge 0, SMILES O=O
- e(-) (MNXM861; chebi:10545)
- H2O (WATER; mnx:WATER), H2O, charge 0, SMILES [H]O[H]
EC numbers: 7.1.1.7 (ubiquinol oxidase (electrogenic, proton-motive force generating))

The same reaction in each source database:
- KEGG R11886: Oxygen + 4 H+ + 4 e- <=> 2 H2O
- MetaCyc RXN0-5265: dioxygen + 4 H+ + 4 E- => 2 H2O
- ModelSEED rxn26290 (RXN0-5265.c): O2 + 4 H+ + 4 e- = 2 H2O
